# S-methyl-L-methionine:L-homocysteine S-methyltransferase
KEGG reaction R11063

Equation
S-Methyl-L-methionine + L-Homocysteine <=> 2 L-Methionine

Compounds
- L-Methionine (C00073, C5H11NO2S)
- L-Homocysteine (C00155, C4H9NO2S)
- S-Methyl-L-methionine (C03172, C6H14NO2S)

Substrate-product pairs
- L-Methionine / L-Homocysteine (RC00035)
- L-Methionine / S-Methyl-L-methionine (RC00347)

Pathways
- Cysteine and methionine metabolism (map00270)
- One carbon pool by folate (map00670)
- Metabolic pathways (map01100)
- Biosynthesis of secondary metabolites (map01110)

Enzymes
- homocysteine S-methyltransferase (EC 2.1.1.10)

Orthologs
- homocysteine S-methyltransferase (mmuM, BHMT2, K00547): human BHMT2; budding yeast MHT1, SAM4; Arabidopsis HMT3, HMT-1, HMT2; E. coli mmuM

Cross-references
- RHEA: 26340
